EC 2.7.4.2: phosphomevalonate kinase

Reaction catalysed:
- (R)-5-phosphomevalonate + ATP = (R)-5-diphosphomevalonate + ADP
Class: Transferases (EC 2.-.-.-) > Transferring phosphorus-containing groups (EC 2.7.-.-) > Phosphotransferases with a phosphate group as acceptor (EC 2.7.4.-)
Rhea reactions: (R)-5-phosphomevalonate + ATP = (R)-5-diphosphomevalonate + ADP (RHEA:16341)
Cofactors recorded on its proteins: Mg(2+) (2)
Pathways recorded on its proteins:
- Isoprenoid biosynthesis; isopentenyl diphosphate biosynthesis via mevalonate pathway; isopentenyl diphosphate from (R)-mevalonate (13)

Swiss-Prot proteins (13 in 13 organisms):
- Arabidopsis thaliana (Mouse-ear cress): PMK (Q9C6T1)
- Aspergillus fumigatus (strain ATCC MYA-4609 / CBS 101355 / FGSC A1100 / Af293) (Neosartorya fumigata): erg8 (Q4WV38)
- Bos taurus (Bovine): PMVK (Q2KIU2)
- Candida albicans (strain SC5314 / ATCC MYA-2876) (Yeast): ERG8 (A0A1D8PLH0)
- Drosophila melanogaster (Fruit fly): Pmvk (Q9VIT2)
- Gibberella zeae (strain ATCC MYA-4620 / CBS 123657 / FGSC 9075 / NRRL 31084 / PH-1) (Wheat head blight fungus) (Fusarium graminearum): ERG8 (I1RZD0)
- Homo sapiens (Human): PMVK (Q15126)
- Mus musculus (Mouse): Pmvk (Q9D1G2)
- Saccharolobus solfataricus (strain ATCC 35092 / DSM 1617 / JCM 11322 / P2) (Sulfolobus solfataricus): SSO2988 (Q97UL6)
- Saccharomyces cerevisiae (strain ATCC 204508 / S288c) (Baker's yeast): ERG8 (P24521)
- Schizosaccharomyces pombe (strain 972 / ATCC 24843) (Fission yeast): erg8 (Q9UT88)
- Streptomyces sp. (strain CL190): Q9KWG3
- Sus scrofa (Pig): PMVK (Q29081)
